Integrated analysis of multiple bioinformatics studies to identify microRNA-target gene-transcription factor regulatory networks in retinoblastoma
Integrated analysis of multiple bioinformatics studies to identify microRNA-target gene-transcription factor regulatory networks in retinoblastoma. Yanjun Wen, et al. Transl Cancer Res. 2022 Jul;11(7):2225-2237. PMC9372260, F4

Functionally enriched KEGG pathways analysis of integrated DEGs. The network of functionally enriched genes generated for the DEGs by using ClueGO. The node size represents the pathway enrichment significance. DEG, differentially expressed gene; KEGG, Kyoto Encyclopedia of Genes and Genomes.

Candidate Homo sapiens genes, from OCR of the figure and alias matching: CDC45, CDC7, MCM3, BUB1, MCM7, MCM2, CDC20, MCM6, CDC6, E2F1, CCNB2, RRM2, GTSE1, TYMS, CTPS1, RAD52, BRIP1, RAD54L
